Automatic matches of the figure's words to Homo sapiens gene names (unchecked): RIPK1, FADD, GPX4, HMGB1, RIPK3, MLKL
Automatic matches of the figure's words to Mus musculus gene names (unchecked): Ripk1, Fadd, Gpx4, Hmgb1, Ripk3, Mlkl

Caption: The mechanism of IDOAMP-induced inhibition of prostate cancer cell growth.
Paper: Rosin Derivative IDOAMP Inhibits Prostate Cancer Growth via Activating RIPK1/RIPK3/MLKL Signaling Pathway. Hong Xu, et al. Oxid Med Cell Longev. 2022;2022:9325973. PMC9371855, F6
Pathway figure: Rosin Derivative IDOAMP Inhibits Prostate Cancer Growth via Activating RIPK1/RIPK3/MLKL Signaling Pathway
